Drug: Japanese gentian (JP18)
KEGG drug D06800
Also called: Powdered japanese gentian (JP18); Gentianae scabrae radix (TN)

Properties:
- Source: Gentiana scabra, Gentiana manshurica, Gentiana triflora, Gentiana
- Component: Gentiopicroside, Scabraside, Rindoside, Trifluoroside, Swertiamarin, Gentianine, Gentisin, Gentisic acid

Efficacy:
- Bitter stomachic

Classification:
- Therapeutic category of drugs in Japan > 5  Crude drugs and Chinese medicine formulations > 51  Crude drugs > 510  Crude drugs > 5100  Crude drugs
- Classification of Japanese OTC drugs > Agents for digestive organs > 11 Stomachics
- Classification of Japanese OTC drugs > Nourishing tonics and health supplements > 46 Crude drugs
- Risk category of Japanese OTC drugs > Second-class OTC drugs > Crude drugs > Japanese gentian
- Risk category of Japanese OTC drugs > Third-class OTC drugs > Crude drugs > Japanese gentian
- Traditional Chinese Medicine in Japan > Crude drugs > Drugs for clearing heat > Drugs for clearing heat
- Crude drugs > Dicot plants: asterids > Gentianaceae (gentian family)
- Drugs listed in the Japanese Pharmacopoeia > Crude drugs

Comment:
- Gentianaceae (gentian family) Gentianae scabrae radix
- Major component: Gentiopicroside
- Therapeutic category: 5100
- Product: D06800<JP>

Cross-references:
- PubChem: 47208451
